NAD(+) biosynthesis: steps and enzymes across species

Class: Cofactor biosynthesis. Curated in 687 organisms.

Members:
- Nicotinamide riboside kinase (EC 2.7.1.22, 2.7.1.173), 3 proteins: beta-nicotinamide D-riboside + ATP = beta-nicotinamide D-ribonucleotide + ADP + H(+); beta-D-ribosylnicotinate + ATP = nicotinate beta-D-ribonucleotide + ADP + H(+)
- Nicotinamide riboside kinase 1 (EC 2.7.1.22, 2.7.1.173), 3 proteins: beta-nicotinamide D-riboside + ATP = beta-nicotinamide D-ribonucleotide + ADP + H(+); beta-D-ribosylnicotinate + ATP = nicotinate beta-D-ribonucleotide + ADP + H(+)
- Nicotinamide riboside kinase 2 (EC 2.7.1.22, 2.7.1.173), 2 proteins: beta-nicotinamide D-riboside + ATP = beta-nicotinamide D-ribonucleotide + ADP + H(+); beta-D-ribosylnicotinate + ATP = nicotinate beta-D-ribonucleotide + ADP + H(+)
- Indoleamine 2,3-dioxygenase (EC 1.13.11.52), 1 protein: D-tryptophan + O2 = N-formyl-D-kynurenine; L-tryptophan + O2 = N-formyl-L-kynurenine
Regulators:
- Trifunctional NAD biosynthesis/regulator protein NadR (EC 2.7.7.1, 2.7.1.22), 3 proteins: beta-nicotinamide D-ribonucleotide + ATP + H(+) = diphosphate + NAD(+); beta-nicotinamide D-riboside + ATP = beta-nicotinamide D-ribonucleotide + ADP + H(+)
- Bifunctional NAD biosynthesis protein NadR (EC 2.7.7.1, 2.7.1.22), 1 protein: beta-nicotinamide D-ribonucleotide + ATP + H(+) = diphosphate + NAD(+); beta-nicotinamide D-riboside + ATP = beta-nicotinamide D-ribonucleotide + ADP + H(+)

Sub-pathway: iminoaspartate from L-aspartate (dehydrogenase route)
Step 1 of 1:
- L-aspartate dehydrogenase (EC 1.4.1.21), 46 proteins: L-aspartate + NADP(+) + H2O = oxaloacetate + NH4(+) + NADPH + H(+); L-aspartate + NAD(+) + H2O = oxaloacetate + NH4(+) + NADH + H(+)
- L-aspartate dehydrogenase 1 (EC 1.4.1.21), 3 proteins: L-aspartate + NADP(+) + H2O = oxaloacetate + NH4(+) + NADPH + H(+); L-aspartate + NAD(+) + H2O = oxaloacetate + NH4(+) + NADH + H(+)
- L-aspartate dehydrogenase 2 (EC 1.4.1.21), 3 proteins: L-aspartate + NADP(+) + H2O = oxaloacetate + NH4(+) + NADPH + H(+); L-aspartate + NAD(+) + H2O = oxaloacetate + NH4(+) + NADH + H(+)
- L-aspartate dehydrogenase 3 (EC 1.4.1.21), 1 protein: L-aspartate + NADP(+) + H2O = oxaloacetate + NH4(+) + NADPH + H(+); L-aspartate + NAD(+) + H2O = oxaloacetate + NH4(+) + NADH + H(+)

Sub-pathway: iminoaspartate from L-aspartate (oxidase route)
Step 1 of 1:
- L-aspartate oxidase (EC 1.4.3.16), 34 proteins: L-aspartate + O2 = iminosuccinate + H2O2
- L-aspartate oxidase (EC 1.4.3.16, 1.5.99.-), 3 proteins: L-aspartate + O2 = iminosuccinate + H2O2; fumarate + L-aspartate = iminosuccinate + succinate
- L-aspartate oxidase, chloroplastic (EC 1.4.3.16), 2 proteins: L-aspartate + O2 = iminosuccinate + H2O2
- L-aspartate oxidase 2-a, chloroplastic (EC 1.4.3.16), 1 protein: L-aspartate + O2 = iminosuccinate + H2O2
- L-aspartate oxidase 2-b, chloroplastic (EC 1.4.3.16), 1 protein: L-aspartate + O2 = iminosuccinate + H2O2
- L-aspartate oxidase 1 (EC 1.4.3.16), 1 protein: L-aspartate + O2 = iminosuccinate + H2O2
- L-aspartate oxidase 2 (EC 1.4.3.16), 1 protein: L-aspartate + O2 = iminosuccinate + H2O2

Sub-pathway: nicotinamide D-ribonucleotide from 5-phospho-alpha-D-ribose 1-diphosphate and nicotinamide
Step 1 of 1:
- Nicotinamide phosphoribosyltransferase (EC 2.4.2.12), 8 proteins: beta-nicotinamide D-ribonucleotide + diphosphate = 5-phospho-alpha-D-ribose 1-diphosphate + nicotinamide + H(+)

Sub-pathway: NAD(+) from nicotinamide D-ribonucleotide
Step 1 of 1:
- Nicotinamide-nucleotide adenylyltransferase (EC 2.7.7.1), 40 proteins: beta-nicotinamide D-ribonucleotide + ATP + H(+) = diphosphate + NAD(+)
- Nicotinamide/nicotinic acid mononucleotide adenylyltransferase 2 (EC 2.7.7.1, 2.7.7.18), 9 proteins: beta-nicotinamide D-ribonucleotide + ATP + H(+) = diphosphate + NAD(+); nicotinate beta-D-ribonucleotide + ATP + H(+) = deamido-NAD(+) + diphosphate
- Nicotinamide/nicotinic acid mononucleotide adenylyltransferase 1 (EC 2.7.7.1, 2.7.7.18), 4 proteins: beta-nicotinamide D-ribonucleotide + ATP + H(+) = diphosphate + NAD(+); nicotinate beta-D-ribonucleotide + ATP + H(+) = deamido-NAD(+) + diphosphate
- Nicotinamide/nicotinic acid mononucleotide adenylyltransferase (EC 2.7.7.1, 2.7.7.18), 4 proteins: beta-nicotinamide D-ribonucleotide + ATP + H(+) = diphosphate + NAD(+); nicotinate beta-D-ribonucleotide + ATP + H(+) = deamido-NAD(+) + diphosphate
- Trifunctional NAD biosynthesis/regulator protein NadR (EC 2.7.7.1, 2.7.1.22), 3 proteins: beta-nicotinamide D-ribonucleotide + ATP + H(+) = diphosphate + NAD(+); beta-nicotinamide D-riboside + ATP = beta-nicotinamide D-ribonucleotide + ADP + H(+)
- Nicotinamide/nicotinic acid mononucleotide adenylyltransferase 3 (EC 2.7.7.18, 2.7.7.1), 1 protein: beta-nicotinamide D-ribonucleotide + ATP + H(+) = diphosphate + NAD(+); nicotinate beta-D-ribonucleotide + ATP + H(+) = deamido-NAD(+) + diphosphate
- Nicotinamide/nicotinic acid mononucleotide adenylyltransferase 3 (EC 2.7.7.1, 2.7.7.18), 1 protein: beta-nicotinamide D-ribonucleotide + ATP + H(+) = diphosphate + NAD(+); nicotinate beta-D-ribonucleotide + ATP + H(+) = deamido-NAD(+) + diphosphate
- Nicotinamide mononucleotide adenylyltransferase (EC 2.7.7.1), 1 protein: beta-nicotinamide D-ribonucleotide + ATP + H(+) = diphosphate + NAD(+)
- Nicotinamide-nucleotide adenylyltransferase (EC 2.7.7.1, 2.7.7.18), 1 protein: beta-nicotinamide D-ribonucleotide + ATP + H(+) = diphosphate + NAD(+); nicotinate beta-D-ribonucleotide + ATP + H(+) = deamido-NAD(+) + diphosphate
- Bifunctional NMN adenylyltransferase/Nudix hydrolase (EC 2.7.7.1, 3.6.1.-), 1 protein: beta-nicotinamide D-ribonucleotide + ATP + H(+) = diphosphate + NAD(+)
- Putative nicotinamide mononucleotide adenylyltransferase (EC 2.7.7.1), 1 protein: beta-nicotinamide D-ribonucleotide + ATP + H(+) = diphosphate + NAD(+)
- Nicotinamide-nucleotide adenylyltransferase 1 (EC 2.7.7.1), 1 protein: beta-nicotinamide D-ribonucleotide + ATP + H(+) = diphosphate + NAD(+)
- Nicotinamide-nucleotide adenylyltransferase 2 (EC 2.7.7.1), 1 protein: beta-nicotinamide D-ribonucleotide + ATP + H(+) = diphosphate + NAD(+)
- Bifunctional NAD biosynthesis protein NadR (EC 2.7.7.1, 2.7.1.22), 1 protein: beta-nicotinamide D-ribonucleotide + ATP + H(+) = diphosphate + NAD(+); beta-nicotinamide D-riboside + ATP = beta-nicotinamide D-ribonucleotide + ADP + H(+)

Sub-pathway: nicotinate D-ribonucleotide from nicotinate
Step 1 of 1:
- Nicotinate phosphoribosyltransferase (EC 6.3.4.21), 153 proteins: 5-phospho-alpha-D-ribose 1-diphosphate + nicotinate + ATP + H2O = nicotinate beta-D-ribonucleotide + ADP + phosphate + diphosphate
- Nicotinate phosphoribosyltransferase 1 (EC 6.3.4.21), 2 proteins: 5-phospho-alpha-D-ribose 1-diphosphate + nicotinate + ATP + H2O = nicotinate beta-D-ribonucleotide + ADP + phosphate + diphosphate
- Nicotinate phosphoribosyltransferase 2 (EC 6.3.4.21), 2 proteins: 5-phospho-alpha-D-ribose 1-diphosphate + nicotinate + ATP + H2O = nicotinate beta-D-ribonucleotide + ADP + phosphate + diphosphate
- Nicotinate phosphoribosyltransferase pncB1 (EC 6.3.4.21), 2 proteins: 5-phospho-alpha-D-ribose 1-diphosphate + nicotinate + ATP + H2O = nicotinate beta-D-ribonucleotide + ADP + phosphate + diphosphate
- Nicotinate phosphoribosyltransferase pncB2 (EC 6.3.4.21), 2 proteins: 5-phospho-alpha-D-ribose 1-diphosphate + nicotinate + ATP + H2O = nicotinate beta-D-ribonucleotide + ADP + phosphate + diphosphate
- Probable nicotinate phosphoribosyltransferase (EC 6.3.4.21), 1 protein: 5-phospho-alpha-D-ribose 1-diphosphate + nicotinate + ATP + H2O = nicotinate beta-D-ribonucleotide + ADP + phosphate + diphosphate
- Putative nicotinate phosphoribosyltransferase (EC 6.3.4.21), 1 protein: 5-phospho-alpha-D-ribose 1-diphosphate + nicotinate + ATP + H2O = nicotinate beta-D-ribonucleotide + ADP + phosphate + diphosphate

Sub-pathway: quinolinate from L-kynurenine
Step 1 of 3:
- Kynurenine 3-monooxygenase (EC 1.14.13.9), 51 proteins: L-kynurenine + NADPH + O2 + H(+) = 3-hydroxy-L-kynurenine + NADP(+) + H2O
- Kynurenine 3-monooxygenase 1 (EC 1.14.13.9), 1 protein: L-kynurenine + NADPH + O2 + H(+) = 3-hydroxy-L-kynurenine + NADP(+) + H2O
- Kynurenine 3-monooxygenase 2 (EC 1.14.13.9), 1 protein: L-kynurenine + NADPH + O2 + H(+) = 3-hydroxy-L-kynurenine + NADP(+) + H2O
- Kynurenine 3-monooxygenase 3 (EC 1.14.13.9), 1 protein: L-kynurenine + NADPH + O2 + H(+) = 3-hydroxy-L-kynurenine + NADP(+) + H2O
- Kynurenine 3-monooxygenase acdD (EC 1.14.13.9), 1 protein: L-kynurenine + NADPH + O2 + H(+) = 3-hydroxy-L-kynurenine + NADP(+) + H2O
Step 2 of 3:
- Kynureninase (EC 3.7.1.3), 61 proteins: L-kynurenine + H2O = anthranilate + L-alanine + H(+); 3-hydroxy-L-kynurenine + H2O = 3-hydroxyanthranilate + L-alanine + H(+)
- Kynureninase 1 (EC 3.7.1.3), 11 proteins: L-kynurenine + H2O = anthranilate + L-alanine + H(+); 3-hydroxy-L-kynurenine + H2O = 3-hydroxyanthranilate + L-alanine + H(+)
- Kynureninase 2 (EC 3.7.1.3), 11 proteins: L-kynurenine + H2O = anthranilate + L-alanine + H(+); 3-hydroxy-L-kynurenine + H2O = 3-hydroxyanthranilate + L-alanine + H(+)
Step 3 of 3:
- 3-hydroxyanthranilate 3,4-dioxygenase (EC 1.13.11.6), 49 proteins: 3-hydroxyanthranilate + O2 = (2Z,4Z)-2-amino-3-carboxymuconate 6-semialdehyde
- 3-hydroxyanthranilate 3,4-dioxygenase 1 (EC 1.13.11.6), 4 proteins: 3-hydroxyanthranilate + O2 = (2Z,4Z)-2-amino-3-carboxymuconate 6-semialdehyde
- 3-hydroxyanthranilate 3,4-dioxygenase 2 (EC 1.13.11.6), 4 proteins: 3-hydroxyanthranilate + O2 = (2Z,4Z)-2-amino-3-carboxymuconate 6-semialdehyde

Sub-pathway: quinolinate from iminoaspartate
Step 1 of 1:
- Quinolinate synthase (EC 2.5.1.72), 240 proteins: iminosuccinate + dihydroxyacetone phosphate = quinolinate + phosphate + 2 H2O + H(+)
- Quinolinate synthase, chloroplastic (EC 2.5.1.72), 4 proteins: iminosuccinate + dihydroxyacetone phosphate = quinolinate + phosphate + 2 H2O + H(+)
- Quinolinate synthase 1 (EC 2.5.1.72), 2 proteins: iminosuccinate + dihydroxyacetone phosphate = quinolinate + phosphate + 2 H2O + H(+)
- Quinolinate synthase 2 (EC 2.5.1.72), 2 proteins: iminosuccinate + dihydroxyacetone phosphate = quinolinate + phosphate + 2 H2O + H(+)

Sub-pathway: nicotinate D-ribonucleotide from quinolinate
Step 1 of 1:
- Nicotinate-nucleotide pyrophosphorylase [carboxylating] (EC 2.4.2.19), 14 proteins: nicotinate beta-D-ribonucleotide + CO2 + diphosphate = quinolinate + 5-phospho-alpha-D-ribose 1-diphosphate + 2 H(+)
- Probable nicotinate-nucleotide pyrophosphorylase [carboxylating] (EC 2.4.2.19), 8 proteins: nicotinate beta-D-ribonucleotide + CO2 + diphosphate = quinolinate + 5-phospho-alpha-D-ribose 1-diphosphate + 2 H(+)
- Nicotinate-nucleotide pyrophosphorylase [carboxylating], chloroplastic (EC 2.4.2.19), 2 proteins: nicotinate beta-D-ribonucleotide + CO2 + diphosphate = quinolinate + 5-phospho-alpha-D-ribose 1-diphosphate + 2 H(+)
- Quinolinate phosphoribosyltransferase [decarboxylating] 1a (EC 2.4.2.19), 1 protein: nicotinate beta-D-ribonucleotide + CO2 + diphosphate = quinolinate + 5-phospho-alpha-D-ribose 1-diphosphate + 2 H(+)
- Quinolinate phosphoribosyltransferase [decarboxylating] 1b (EC 2.4.2.19), 1 protein: nicotinate beta-D-ribonucleotide + CO2 + diphosphate = quinolinate + 5-phospho-alpha-D-ribose 1-diphosphate + 2 H(+)
- Quinolinate phosphoribosyltransferase [decarboxylating] 2a, mitochondrial (EC 2.4.2.19), 1 protein: nicotinate beta-D-ribonucleotide + CO2 + diphosphate = quinolinate + 5-phospho-alpha-D-ribose 1-diphosphate + 2 H(+)
- Quinolinate phosphoribosyltransferase [decarboxylating] 2b, mitochondrial (EC 2.4.2.19), 1 protein: nicotinate beta-D-ribonucleotide + CO2 + diphosphate = quinolinate + 5-phospho-alpha-D-ribose 1-diphosphate + 2 H(+)
- Quinolinate phosphoribosyltransferase [decarboxylating] 1 (EC 2.4.2.19), 1 protein: nicotinate beta-D-ribonucleotide + CO2 + diphosphate = quinolinate + 5-phospho-alpha-D-ribose 1-diphosphate + 2 H(+)
- Quinolinate phosphoribosyltransferase [decarboxylating] 2, mitochondrial (EC 2.4.2.19), 1 protein: nicotinate beta-D-ribonucleotide + CO2 + diphosphate = quinolinate + 5-phospho-alpha-D-ribose 1-diphosphate + 2 H(+)

Sub-pathway: deamido-NAD(+) from nicotinate D-ribonucleotide
Step 1 of 1:
- Probable nicotinate-nucleotide adenylyltransferase (EC 2.7.7.18), 383 proteins: nicotinate beta-D-ribonucleotide + ATP + H(+) = deamido-NAD(+) + diphosphate
- Nicotinamide/nicotinic acid mononucleotide adenylyltransferase 2 (EC 2.7.7.1, 2.7.7.18), 9 proteins: beta-nicotinamide D-ribonucleotide + ATP + H(+) = diphosphate + NAD(+); nicotinate beta-D-ribonucleotide + ATP + H(+) = deamido-NAD(+) + diphosphate
- Nicotinate-nucleotide adenylyltransferase (EC 2.7.7.18), 7 proteins: nicotinate beta-D-ribonucleotide + ATP + H(+) = deamido-NAD(+) + diphosphate
- Nicotinamide/nicotinic acid mononucleotide adenylyltransferase 1 (EC 2.7.7.1, 2.7.7.18), 4 proteins: beta-nicotinamide D-ribonucleotide + ATP + H(+) = diphosphate + NAD(+); nicotinate beta-D-ribonucleotide + ATP + H(+) = deamido-NAD(+) + diphosphate
- Nicotinamide/nicotinic acid mononucleotide adenylyltransferase (EC 2.7.7.1, 2.7.7.18), 4 proteins: beta-nicotinamide D-ribonucleotide + ATP + H(+) = diphosphate + NAD(+); nicotinate beta-D-ribonucleotide + ATP + H(+) = deamido-NAD(+) + diphosphate
- Probable nicotinate-nucleotide adenylyltransferase/Ap4A hydrolase (EC 2.7.7.18, 3.6.1.41), 3 proteins: nicotinate beta-D-ribonucleotide + ATP + H(+) = deamido-NAD(+) + diphosphate; P(1),P(4)-bis(5'-adenosyl) tetraphosphate + H2O = 2 ADP + 2 H(+)
- Nicotinamide/nicotinic acid mononucleotide adenylyltransferase 3 (EC 2.7.7.18, 2.7.7.1), 1 protein: beta-nicotinamide D-ribonucleotide + ATP + H(+) = diphosphate + NAD(+); nicotinate beta-D-ribonucleotide + ATP + H(+) = deamido-NAD(+) + diphosphate
- Nicotinamide/nicotinic acid mononucleotide adenylyltransferase 3 (EC 2.7.7.1, 2.7.7.18), 1 protein: beta-nicotinamide D-ribonucleotide + ATP + H(+) = diphosphate + NAD(+); nicotinate beta-D-ribonucleotide + ATP + H(+) = deamido-NAD(+) + diphosphate
- Nicotinamide-nucleotide adenylyltransferase (EC 2.7.7.1, 2.7.7.18), 1 protein: beta-nicotinamide D-ribonucleotide + ATP + H(+) = diphosphate + NAD(+); nicotinate beta-D-ribonucleotide + ATP + H(+) = deamido-NAD(+) + diphosphate

Sub-pathway: NAD(+) from deamido-NAD(+) (L-Gln route)
Step 1 of 1:
- Glutamine-dependent NAD(+) synthetase (EC 6.3.5.1), 24 proteins: deamido-NAD(+) + L-glutamine + ATP + H2O = L-glutamate + AMP + diphosphate + NAD(+) + H(+)
- Putative glutamine-dependent NAD(+) synthetase (EC 6.3.5.1), 2 proteins: deamido-NAD(+) + L-glutamine + ATP + H2O = L-glutamate + AMP + diphosphate + NAD(+) + H(+)

Sub-pathway: NAD(+) from deamido-NAD(+) (ammonia route)
Step 1 of 1:
- NH(3)-dependent NAD(+) synthetase (EC 6.3.1.5), 291 proteins: deamido-NAD(+) + NH4(+) + ATP = AMP + diphosphate + NAD(+) + H(+)
